EC 2.8.2.7: UDP-N-acetylgalactosamine-4-sulfate sulfotransferase (BRENDA)

Protein in Gallus gallus: White Leghorn hen [Harada 1967]
Substrates and products in Gallus gallus: 3'-phosphoadenylylsulfate + chondroitin -> ? (poor substrate) [Harada 1967]; 3'-phosphoadenylylsulfate + delta4,5-glucuronido-N-acetylgalactosamine 4-sulfate -> ? (poor substrate) [Harada 1967]; 3'-phosphoadenylylsulfate + N-acetylgalactosamine 1-phosphate 4-sulfate -> adenosine 3',5'-bisphosphate + N-acetylgalactosamine 1,6-bissulfate [Harada 1967]; 3'-phosphoadenylylsulfate + N-acetylgalactosamine 4-sulfate -> adenosine 3',5'-bisphosphate + N-acetylgalactosamine 4,6-bissulfate [Harada 1967]; 3'-phosphoadenylylsulfate + UDP-N-acetylgalactosamine 4-sulfate -> adenosine 3',5'-bisphosphate + UDP-N-acetylgalactosamine-4,6-bissulfate (i.e. 3'-phosphoadenosine 5'-phosphosulfate or PAPS, catalyses the transfer of sulfate to position 6 of N-acetylgalactosamine moiety of UDP-N-acetylgalactosamine sulfate) [Harada 1967]; no substrates are N-acetylgalactosamine, UDP-N-galactosamine, chondrosin, delta4,5-glucuronido-N-acetylgalactosamine, N-acetylgalactosamine 6-sulfate, delta4,5-glucuronido-N-acetylgalactosamine 6-sulfate, chondroitin sulfate A, B or C, oversulfated chondroitin sulfate from shark cartilage, hyaluronic acid, kerato sulfate or heparin [Harada 1967]
KM in Gallus gallus: 0.05 mM for UDP-N-acetylgalactosamine 4-sulfate (pH 4.8, 38°C) [Harada 1967]; 0.13 mM for N-acetylgalactosamine 1-phosphate 4-sulfate (pH 4.8, 38°C) [Harada 1967]; 1.4 mM for N-acetylgalactosamine 4-sulfate (pH 4.8, 38°C) [Harada 1967]; 2 mM for DELTA4,5-glucuronido-N-acetylgalactosamine 4-sulfate (pH 4.8, 38°C) [Harada 1967]
Specific activity in Gallus gallus: 0.0000069 µmol/min/mg [Harada 1967]
Localisation in Gallus gallus: soluble [Harada 1967]
Source tissue in Gallus gallus: oviduct (predominantly in tubular glands and isthmus) [Harada 1967]; oviduct (distribution in magnum) [Harada 1967]
pH optimum in Gallus gallus: 4.8 [Harada 1967]
Temperature optimum in Gallus gallus: 38 °C (assay at) [Harada 1967]
Storage in Gallus gallus: -18°C, 1 month [Harada 1967]
Purification in Gallus gallus: partial [Harada 1967]

Protein in Homo sapiens: studied in [Eklund 2000]
Natural substrates and products in Homo sapiens: biosynthesis of dermatan sulfate [Eklund 2000]
Substrates and products in Homo sapiens: 3'-phosphoadenylylsulfate + chondroitin -> ? (incorporates sulfate at C4 and C6 position of N-acetylgalactosamine residues) [Eklund 2000]; 3'-phosphoadenylylsulfate + dermatan -> ? (incorporates sulfate exclusively at C4 position of N-acetylgalactosamine residues) [Eklund 2000]
Metals and ions in Homo sapiens: Ca2+ (enzyme is stimulated at concentrations of 5-20 mM) [Eklund 2000]; Mg2+ (enzyme is stimulated at concentrations of 5-20 mM) [Eklund 2000]; Mn2+ (enzyme is stimulated at concentrations of 5-20 mM) [Eklund 2000]
KM in Homo sapiens: 0.27-0.61 mM for dermatan (pH 6, 37°C, Km value depends on number of disaccharides of the receptor) [Eklund 2000]; 1.56-4.22 mM for chondroitin (pH 6, 37°C, Km value depends on number of disaccharides of the receptor) [Eklund 2000]
Source tissue in Homo sapiens: fibroblast [Eklund 2000]; skin [Eklund 2000]
pH optimum in Homo sapiens: 6 [Eklund 2000]
pH range in Homo sapiens: 5-8 (30% activity at pH 5, 15% activity at pH 8) [Eklund 2000]
Temperature optimum in Homo sapiens: 37 °C (assay at) [Eklund 2000]

Protein in Coturnix coturnix: Quail [Otsu 1984]
Natural substrates and products in Coturnix coturnix: 3'-phosphoadenylylsulfate + UDP-N-acetylgalactosamine 4-sulfate -> adenosine 3',5'-bisphosphate + UDP-N-acetylgalactosamine-4,6-bissulfate (component of microsomal multienzyme system involved in UDP-N-acetylgalactosamine 6-sulfate biosynthesis) [Otsu 1984]
Substrates and products in Coturnix coturnix: 3'-phosphoadenylylsulfate + UDP-N-acetylgalactosamine 4-sulfate -> adenosine 3',5'-bisphosphate + UDP-N-acetylgalactosamine-4,6-bissulfate [Otsu 1984]
Localisation in Coturnix coturnix: microsome (predominantly) [Otsu 1984]; subcellular distribution [Otsu 1984]
Source tissue in Coturnix coturnix: oviduct (magnum, i.e. albumen-secreting region, predominantly in tubular glands) [Otsu 1984]; oviduct (distribution in magnum) [Otsu 1984]
pH optimum in Coturnix coturnix: 5.6 (assay at) [Otsu 1984]
Temperature optimum in Coturnix coturnix: 37 °C (assay at) [Otsu 1984]
Purification in Coturnix coturnix: partial [Otsu 1984]

References:
[Harada 1967] Harada, T.; Shimizu, S.; Nakanishi, Y.; Suzuki, S. Enzymatic transfer of sulfate from 3-phosphoadenosine 5-phosphosulfate to uridine diphosphate N-acetylgalactosamine 4-sulfate (1967), J. Biol. Chem., 242, 2288-2294.
[Otsu 1984] Otsu, K.; Inoue, H.; Nakanishi, Y.; Kato, S.; Tsuji, M.; Suzuki, S. A sulfotransferase-sulfatase system in avian oviduct which catalyzes a conversion of UDP-N-acetylgalactosamine 4-sulfate to the 6-sulfate isomer (1984), J. Biol. Chem., 259, 6403-6410.
[Eklund 2000] Eklund, E.; Roden, L.; Malmstrom, M.; Malmstrom, A. Dermatan is a better substrate for 4-O-sulfation than chondroitin: Implications in the generation of 4-O-sulfated, L-iduronate-rich galactosaminoglycans (2000), Arch. Biochem. Biophys., 383, 171-177.